Curated chemical-gene interactions, Comparative Toxicogenomics Database
Organism: Mus musculus

Effects on cell and tissue processes:
- the compound results in decreased cellular metabolic process, in Melanocytes, Cell Line, Tumor (PMID 25584612)
- the compound affects melanin biosynthetic process, in Melanocytes, Cell Line, Tumor (PMID 25584612)
- [the compound affects melanin biosynthetic process] which results in decreased abundance of Melanins, in Melanocytes, Cell Line, Tumor (PMID 25584612)

Compound: ammonium peroxydisulfate (MeSH C031276)
